Possible Homo sapiens genes, matched automatically to the figure's text: LCN2, CDK5R1, TPPP, TMED9, DICER1, SCPEP1, CDKN2A, CDKN2D, F9, REG1A, IL23A, H3P13

Caption: Fig. 6. A model for p19-mediated PTGS suppression. The dsRNA amplification cycle was integrated into current plant PTGS models. The replication cycle of plant RNA viruses results in dsRNAs. Aberrant transgenic mRNAs might be converted into dsRNAs by host-encoded RdRP without 21–25 nt dsRNAs. Effective transformation of transgene mRNAs or viral RNAs into dsRNA by plant RdRP might require PTGS-generated, 21–25 nt dsRNAs as primers. p19 sequesters 21–25 nt dsRNAs, thus inactivating the dsRNA amplification and intensification of the abRNA pathway. Consequently, p19 interferes with transgene-induced local silencing. Generation of systemic signal is prevented by the inactivation of the abRNA pathway, if precursors of 21–25 nt RNAs are involved in mobile complex. Alternatively, p19 prevents the incorporation of 21–25 nt dsRNAs into the systemic complex. Further studies are required to clarify whether p19 can influence RISC activity or not (symbolized by ‘?’).
Paper: A viral protein suppresses RNA silencing and binds silencing-generated, 21- to 25-nucleotide double-stranded RNAs. Dániel Silhavy, et al. EMBO J. 2002 Jun 17;21(12):3070-3080. PMC125389, F6
Pathway figure: A viral protein suppresses RNA silencing and binds silencing-generated, 21- to 25-nucleotide double-stranded RNAs
